TBC1D7-TSC1-TSC2 complex
Homo sapiens, CORUM

Insulin activates mTORC1 by inducing dissociation of the TSC complex from the lysosome. Insulin and amino acids independently regulate localization of the TSC complex and mTORC1 to the lysosome and Rheb.

Synonyms: TSC complex; Rhebulator complex; TSC-TBC complex
Functions: lysosome; insulin receptor signaling pathway; detection of nutrient; phosphatidylinositol 3-kinase/protein kinase B signal transduction; positive regulation of TORC1 signaling
Cell line: HeLa cells
Purification: coimmunoprecipitation
Reference: PMID 24529379

Subunits (3):
- TBC1D7 (TBC1 domain family member 7): TBC1 domain family member 7
- TSC1 (TSC complex subunit 1): Hamartin
- TSC2 (TSC complex subunit 2): Tuberin
